Malignant Melanoma in the 21st Century: The Emerging Molecular Landscape
Malignant Melanoma in the 21st Century: The Emerging Molecular Landscape. Aleksandar Sekulic, et al. Mayo Clin Proc. 2008 Jul;83(7):825-846. PMC2739389, F3

Apoptotic cell death can be initiated through two main pathways: the death receptor (extrinsic) pathway and the mitochondrial (intrinsic) pathway. The death receptor pathway is activated by the binding or FAS or TRAIL ligands to their receptors (DR4 or DR5), stimulating receptor aggregation. This aggregation stimulates recruitment of FADD and caspase (casp) 8 activation, which is regulated by cFLIP (also known as CFLAR) and growth factor signaling through the MAPK pathway. Casp 8 activation leads to casp 3 cleavage, which initiates multiple proapoptotic processes, including CAD stimulation of DNA cleavage. Through the mitochondrial pathway, prosurvival signaling through AKT activation stimulates phosphorylation of BAD, which allows BCL2 to exert its antiapoptotic effects by blocking proapoptotic proteins NOXA and BAX. However, dephosphorylated BAD blocks BCL2 by heterodimerization (BAD/BCL2), which allows proapoptotic proteins to form pores in the mitochondria. This process then releases apoptogenic factors from the mitochondrial intermembrane space, including cytochrome C (Cyt C), APAF1, and casp 9. These factors form the so-called apoptosome, which stimulates apoptosis through casp 3 cleavage. Recent data have suggested that the proteasome regulates the activity of the proapoptotic protein, NOXA, as proteasomal inhibition with bortezomib induces NOXA up-regulation and apoptosis in melanoma cell lines. P = phosphate. For expansion of other abbreviations, see Glossary on page 846.

Possible Homo sapiens genes, matched automatically to the figure's text: FAS, FADD, CASP8, BID, BAD, CASP3, BAX, BCL2, CASP9, CAD, APAF1
